Regulon: IscR regulon
Species: Roseovarius nubinhibens ISM
Database: RegPrecise 3
Biological process: Iron-sulfur cluster biogenesis; Iron homeostasis
Effector: Iron-sulfur cluster redox state; Iron ion, (Fe2+)
Regulator family: Rrf2
Regulator locus tag: ISM_16015
Regulog: IscR - Rhodobacterales
Regulator type: Transcription factor
Regulation mode: repressor (activator)
Size: 19 genes in 9 operons
Method: comparative genomics reconstruction; positions are relative to the first gene's start codon

Regulated operons:
Operon fbpC
  Site: CCCGAGTGAATTGATCGGA at -46 (score 4.5)
  fbpC (ISM_15910): Ferric iron ABC transporter, ATP-binding protein
Operon Mlr1156-exbB-exbD1-exbD2-tonB
  Site: TCCGACTATTTCATTTAGG at -132 (score 4)
  Mlr1156 (ISM_04265): Mlr1156 protein
  exbB (ISM_04260): Ferric siderophore transport system, biopolymer transport protein ExbB
  exbD1 (ISM_04255): Ferric siderophore transport system, periplasmic binding protein ExbD
  exbD2 (ISM_04250): Ferric siderophore transport system, periplasmic binding protein ExbD
  tonB (ISM_04245): Ferric siderophore transport system, periplasmic binding protein TonB
Operon OB2597_05460
  Site: CCTGAGTAAAAGACTCAGG at -117 (score 4.9)
  OB2597_05460 (ISM_00940): TonB-dependent hemin, ferrichrome receptor
Operon ISM_05670
  Site: CTTGACTTTTTGCCTCAGG at -100 (score 4.1)
  ISM_05670: Outer membrane receptor proteins, mostly Fe transport
Operon SKA53_15391-TM1040_2633
  Site: TCCGACTCTTTTTGTCAGA at -81 (score 4.9)
  SKA53_15391 (ISM_15940): hypothetical protein
  TM1040_2633 (ISM_15945): hypothetical protein
Operon hmuR
  Site: CTTGACAGTTTTAGTCTGA at -157 (score 4.4)
  hmuR (ISM_04235): TonB-dependent hemin , ferrichrome receptor
Operon fbpA
  Sites: CTTGACTAAATTAGTCGGA at -138 (score 5.4); TCCGAGTATTTTAGTCGGA at -104 (score 5.2)
  fbpA (ISM_05125): Ferric iron ABC transporter, iron-binding protein
Operon irpA-COG3488-COG3489-COG3490
  Site: CCCGAGTATTTCACTCAGG at -82 (score 4.9)
  irpA (ISM_04365): Iron-regulated protein A precursor
  COG3488 (ISM_04360): Probable thiol oxidoreductase with 2 cytochrome c heme-binding sites
  COG3489 (ISM_04355): Predicted periplasmic lipoprotein
  COG3490 (ISM_04350): Uncharacterised conserved protein UCP028101
Operon hemP-bfd-bfr
  Sites: TCTGACTAAAAAAGTCGGA at -205 (score 5.2); TCTGACAGAATAAATCAGA at -178 (score 4.8)
  hemP (ISM_01000): Hemin uptake protein HemP
  bfd (ISM_00995): Bacterioferritin-associated ferredoxin
  bfr (ISM_00990): Bacterioferritin (cytochrome b1)
